Organism: Homo sapiens
Source: Raredon 2019

Ligand -> receptor pairs (+ joins subunits):
- FGF10 -> FGFR2
- FGF18 -> FGFR1
- FGF18 -> FGFR2
- FGF18 -> FGFR4
- FGF1 -> FGFR1
- FGF1 -> FGFR2
- FGF1 -> FGFR3
- FGF1 -> FGFR4
- FGF7 -> FGFR2
- FGF2 -> FGFR1
- FGF2 -> FGFR2
- FGF2 -> FGFR3
- FGF2 -> FGFR4
- FGF2 -> SDC2
- FGF2 -> SDC4

Ligand-side genes: FGF1 (Fibroblast growth factor 1); FGF10 (Fibroblast growth factor 10); FGF18 (Fibroblast growth factor 18); FGF2 (Fibroblast growth factor 2); FGF7 (Fibroblast growth factor 7)
Receptor genes: FGFR1 (Fibroblast growth factor receptor 1); FGFR2 (Fibroblast growth factor receptor 2); FGFR3 (Fibroblast growth factor receptor 3); FGFR4 (Fibroblast growth factor receptor 4); SDC2 (Syndecan-2); SDC4 (Syndecan-4)

Signalling family: FGF